Equation: L-prolyl-[peptidyl-carrier protein] + 2 oxidized [electron-transfer flavoprotein] + H(+) = (1H-pyrrole-2-carbonyl)-[peptidyl-carrier protein] + 2 reduced [electron-transfer flavoprotein]
Left side:
- L-prolyl-[peptidyl-carrier protein]: GENERIC:14109; reactive part O-(S-L-prolylpantetheine-4'-phosphoryl)serine residue betaine (CHEBI:138622)
- H(+) [hydron]: CHEBI:15378; formula H, charge 1; SMILES [H+]
- 2 x oxidized [electron-transfer flavoprotein]: GENERIC:10685; reactive part FAD (CHEBI:57692)
Right side:
- (1H-pyrrole-2-carbonyl)-[peptidyl-carrier protein]: GENERIC:14110; reactive part O-[S-(1H-pyrrole-2-carbonyl)pantetheine-4'-phosphoryl]serine residue (CHEBI:138623)
- 2 x reduced [electron-transfer flavoprotein]: GENERIC:10686; reactive part FADH2 (CHEBI:58307)
Reaction SMILES (left to right): *N[C@@H](COP(=O)([O-])OCC(C)(C)[C@@H](O)C(=O)NCCC(=O)NCCSC(=O)[C@@H]1CCC[NH2+]1)C(*)=O.CC1=CC2=C(C=C1C)N(C[C@H](O)[C@H](O)[C@H](O)COP(=O)([O-])OP(=O)([O-])OC[C@H]1O[C@@H](N3C=NC4=C3N=CN=C4N)[C@H](O)[C@@H]1O)C1=NC(=O)[N-]C(=O)C1=N2.CC1=CC2=C(C=C1C)N(C[C@H](O)[C@H](O)[C@H](O)COP(=O)([O-])OP(=O)([O-])OC[C@H]1O[C@@H](N3C=NC4=C3N=CN=C4N)[C@H](O)[C@@H]1O)C1=NC(=O)[N-]C(=O)C1=N2.[H+]>>*N[C@@H](COP(=O)([O-])OCC(C)(C)[C@@H](O)C(=O)NCCC(=O)NCCSC(=O)C1=CC=CN1)C(*)=O.CC1=CC2=C(C=C1C)N(C[C@H](O)[C@H](O)[C@H](O)COP(=O)([O-])OP(=O)([O-])OC[C@H]1O[C@@H](N3C=NC4=C3N=CN=C4N)[C@H](O)[C@@H]1O)C1=C(N2)C(=O)NC(=O)N1.CC1=CC2=C(C=C1C)N(C[C@H](O)[C@H](O)[C@H](O)COP(=O)([O-])OP(=O)([O-])OC[C@H]1O[C@@H](N3C=NC4=C3N=CN=C4N)[C@H](O)[C@@H]1O)C1=C(N2)C(=O)NC(=O)N1
Status: approved, chemically balanced.

Enzymes curated in Swiss-Prot (3 proteins, 3 organisms):
- Pseudomonas fluorescens (strain ATCC BAA-477 / NRRL B-23932 / Pf-5): pltE (Q4KCY6; experimental; PMID:11880032)
- Streptomyces coelicolor (strain ATCC BAA-471 / A3(2) / M145): redW (O54143; experimental; PMID:11880032)
- Prodigiosinella confusarubida (Serratia sp. (strain ATCC 39006)): pigA (Q5W271; curator inference; PMID:15853884)

Literature: PMID:15853884, PMID:11880032, PMID:15528645

Enzyme classification: EC 1.3.8.14, L-prolyl-[peptidyl-carrier protein] dehydrogenase
Cross-references: MetaCyc RXN-19070; KEGG R06747
Rhea entry RHEA:55152.
